Type: protein
Organism: Homo sapiens

Curated causal relations that act on it:
1. L-arginine (chemical) up-regulates the activity of [this protein] by chemical activation.
  Evidence (PMID 29053970; Homo sapiens): [this protein] mediates the transport, in an arginine-regulated fashion, of many essential amino acids out of lysosomes, including leucine, which mTORC1 senses through the cytosolic Sestrin proteins

Regulated entity: SLC38A9
Identifier: Q8NBW4
Protein name: Neutral amino acid transporter 9